Pathway figure: KEGG pathway map for TGFB and MAPK signaling pathways
Paper: Identification of possible pathogenic pathways in Behçet's disease using genome-wide association study data from two different populations. Burcu Bakir-Gungor, et al. Eur J Hum Genet. 2015 May;23(5):678-687. PMC4402634, F3
Candidate Homo sapiens genes, from OCR of the figure and alias matching: FRK, SKP1, UST, DAXX, NODAL, DAO, SRF, MAX

Caption: KEGG pathway map for TGF-β and MAPK signaling pathways. The set of genes shown in blue includes genes that are found for Turkish (TR) data set; yellow includes genes that are found for Japanese (JP) data set; red includes genes that are found both by TR and JP GWASs of Behçet's disease. A full color version of this figure is available at the European Journal of Human Genetics journal online.
